# butyryl-CoA(4-)
Type: small molecule
Organism: Homo sapiens
Identifier: CHEBI:57371

Curated causal relations that act on it:
- ACSM3 (Acyl-coenzyme A synthetase ACSM3, mitochondrial) up-regulates the quantity of butyryl-CoA(4-) (small molecule) by chemical modification.
  Evidence (PMID 40953271; Homo sapiens): Acyl-CoA synthetase medium-chain family member 3 (ACSM3) mainly accounts for catalyzing the MCFAs to produce the corresponding acyl-CoA, which is crucial for FAO
- Trifunctional enzyme (complex: HADHA, HADHB) up-regulates the quantity of butyryl-CoA(4-) (small molecule) by chemical modification.
  Evidence (PMID 29551309; Homo sapiens): The second step in the β-oxidation of fatty acids is the hydration of the trans-double bond to generate a 3-l-hydroxyacyl-coA ester, catalyzed by enoyl-coA hydratase. In the third step, 3-l-hydroxyacyl-coA dehydrogenase catalyzes the oxidation of the 3-l-hydroxyacyl-coA ester to a 3-ketoacyl-coA intermediate while NADH is generated from NAD+. The fourth and final step is the thiolytic cleavage of the chain by a ketothiolase, generating acetyl-coA and a fatty-acyl-coA two carbon atoms shorter. This shortened acyl-coA ester may start again the oxidation cycle. (Fig. 3) In humans, a single enzyme catalyzes the three last steps in the β-oxidation of long-chain fatty acids, the mitochondrial trifunctional protein (MTP) complex
- 3-oxohexanoyl-CoA (small molecule) up-regulates the quantity of butyryl-CoA(4-) (small molecule) as its precursor.
  Evidence (PMID 29551309; Homo sapiens): The second step in the β-oxidation of fatty acids is the hydration of the trans-double bond to generate a 3-l-hydroxyacyl-coA ester, catalyzed by enoyl-coA hydratase. In the third step, 3-l-hydroxyacyl-coA dehydrogenase catalyzes the oxidation of the 3-l-hydroxyacyl-coA ester to a 3-ketoacyl-coA intermediate while NADH is generated from NAD+. The fourth and final step is the thiolytic cleavage of the chain by a ketothiolase, generating acetyl-coA and a fatty-acyl-coA two carbon atoms shorter. This shortened acyl-coA ester may start again the oxidation cycle. (Fig. 3) In humans, a single enzyme catalyzes the three last steps in the β-oxidation of long-chain fatty acids, the mitochondrial trifunctional protein (MTP) complex
- butyrate (small molecule) up-regulates the quantity of butyryl-CoA(4-) (small molecule) as its precursor.
  Evidence (PMID 40953271; Homo sapiens): Acyl-CoA synthetase medium-chain family member 3 (ACSM3) mainly accounts for catalyzing the MCFAs to produce the corresponding acyl-CoA, which is crucial for FAO
- ACADS (Short-chain specific acyl-CoA dehydrogenase, mitochondrial) down-regulates the quantity of butyryl-CoA(4-) (small molecule) by chemical modification.
  Evidence (PMID 11134486; Homo sapiens): Short-chain acyl-CoA dehydrogenase (SCAD) (EC 1.3.99.2) is the first enzyme of the mitochondrial short-chain β-oxidation spiral catalyzing the dehydrogenation of C4 and C6 fatty acids